TAOK1: pathway-derived functional interactions
Reactome functional interaction network. Organism: Homo sapiens.

TAOK1 acts on [activation] MAP2K3, MAP2K6.
TAOK1 is acted on by [activation] ATM.
TAOK1 is acted on by [catalysis, same complex, shared input] PLK1.
TAOK1 is acted on by [catalysis] CCNB1, CCNB2, CDK1, ESPL1.
TAOK1 is functionally linked, without direction, to [same complex, same reaction, shared input] CDC42, DIAPH2.
TAOK1 is functionally linked, without direction, to [same complex, shared input] AHCTF1, AURKB, B9D2, BIRC5, BUB1, BUB1B, BUB3, CDC20, CDCA5, CDCA8, CENPA, CENPC, CENPE, CENPF, CENPH, CENPI, CENPK, CENPL, CENPM, CENPN, CENPO, CENPP, CENPQ, CENPS, CENPT, CENPU, CKAP5, CLASP1, CLASP2, CLIP1, DSN1, DYNC1H1, DYNC1I1, DYNC1I2, DYNC1LI1, DYNC1LI2, DYNLL1, DYNLL2, EML4, ERCC6L, INCENP, ITGB3BP, KIF18A, KIF2A, KIF2B, KIF2C, KNL1, KNTC1, MAD1L1, MAD2L1, MAPRE1, MIS12, NDC80, NDE1, NDEL1, NSL1, NUDC, NUF2, NUP107, NUP133, NUP160, NUP37, NUP43, NUP85, NUP98, PAFAH1B1, PDS5A, PDS5B, PMF1, PPP1CC, RAD21, RANBP2, RANGAP1, RCC2, RPS27, SEC13, SEH1L, SGO1, SGO2, SKA1, SKA2, SMC1A, SMC3, SPC24, SPC25, SPDL1, STAG1, STAG2, WAPL, XPO1, ZW10, ZWILCH, ZWINT.